# ZnuR regulon

Organism: Thermotoga naphthophila RKU-10
Source: RegPrecise 3
Regulator type: Transcription factor
Regulation mode: activator
Size: 6 genes in 1 operons
Method: comparative genomics reconstruction; positions are relative to the first gene's start codon

Regulated operons:
- zur-znuA-znuC-znuB-znuR-znuS. Site: TATACCATAATACGGTATA at -143 (score 6.9). Genes: zur (Tnap_0752): Zinc uptake transcriptional regulator, Fur family; znuA (Tnap_0753): Zinc uptake ABC transport system, zinc-binding protein; znuC (Tnap_0754): Zinc uptake ABC transport system, ATP-binding protein; znuB (Tnap_0755): Zinc uptake ABC transport system, permease protein; znuR (Tnap_0756): predicted zinc uptake two-component system response regulator, OmpR family; znuS (Tnap_0757): predicted zinc uptake two-component system histidine kinase.

Biological process: Zinc homeostasis
Regulator family: OmpR
Regulator locus tag: Tnap_0756
Regulog: ZnuR - Thermotogales
